Reaction: Na(+) [side 1] + glycine [side 1] + L-citrulline [side 2] = Na(+) [side 2] + glycine [side 2] + L-citrulline [side 1]
Mass and charge balanced. Transport between compartments.
Compounds:
- Na(+) (MNXM27; chebi:29101), Na, charge 1, SMILES [Na+]
- glycine (MNXM29; chebi:57305), C2H5NO2, charge 0, SMILES [NH3+]CC(=O)[O-]
- L-citrulline (MNXM732471; chebi:57743), C6H13N3O3, charge 0, SMILES NC(=O)NCCC[C@H]([NH3+])C(=O)[O-]

The same reaction in each source database:
- BiGG: Glycine [cytosol] + Sodium [cytosol] + L-Citrulline [extracellular] = L-Citrulline [cytosol] + Glycine [extracellular] + Sodium [extracellular]

Names: Y+LAT2 Utilized transport

Source identifiers: BiGG r1916
MetaNetX MNXR105828
